Organism: Salinibacter ruber (strain DSM 13855 / M31)

Sub-pathway: UDP from UMP (UMPK route)
Step 1 of 1: Uridylate kinase, gene pyrH (SRU_0034), UniProt Q2S6J2, EC 2.7.4.22
  UMP + ATP = UDP + ADP [RHEA:24400]
  Regulation: Inhibited by UTP.
  Location: Cytoplasm
  Function: Catalyzes the reversible phosphorylation of UMP to UDP.
  Evidence for the pathway: by sequence model

Sub-pathway: CTP from UDP
Step 2 of 2: CTP synthase, gene pyrG (SRU_0550), UniProt Q2S538, EC 6.3.4.2
  UTP + L-glutamine + ATP + H2O = CTP + L-glutamate + ADP + phosphate + 2 H(+) [RHEA:26426]
  L-glutamine + H2O = L-glutamate + NH4(+) [RHEA:15889]
  UTP + NH4(+) + ATP = CTP + ADP + phosphate + 2 H(+) [RHEA:16597]
  Regulation: Allosterically activated by GTP, when glutamine is the substrate; GTP has no effect on the reaction when ammonia is the substrate. The allosteric effector GTP functions by stabilizing the protein conformation that binds the tetrahedral intermediate(s) formed during glutamine hydrolysis. Inhibited by the product CTP, via allosteric rather than competitive inhibition.
  Function: Catalyzes the ATP-dependent amination of UTP to CTP with either L-glutamine or ammonia as the source of nitrogen. Regulates intracellular CTP levels through interactions with the four ribonucleotide triphosphates.
  Evidence for the pathway: by sequence model

Pathway: CTP biosynthesis via de novo pathway (pyrimidine metabolism) in Salinibacter ruber (strain DSM 13855 / M31).
